Genetic Susceptibility to Periodontal Disease in Down Syndrome: A Case-Control Study
Genetic Susceptibility to Periodontal Disease in Down Syndrome: A Case-Control Study. María Fernández, et al. Int J Mol Sci. 2021 Jun;22(12):6274. PMC8230717, F2

FoxO signaling pathway.

Text mining of the figure suggests these Homo sapiens genes: INS, HEY, CYC1, NLK, CDK2
